# Oocyte/zygote/embryo maturation arrest
KEGG disease H01897
Category: Reproductive system disease

Human reproduction requires gamete maturation, fertilization, and early embryonic development. Oocyte maturation includes nuclear and cytoplasmic maturation, and abnormalities in the process will lead to infertility. Currently, several genes have been reported to be the causes of Oocyte/zygote/embryo maturation arrest (OZEMA).

[Genes]
  (OZEMA1) ZP1 (zona pellucida glycoprotein 1)
  (OZEMA2) TUBB8 (tubulin beta 8 class VIII)
  (OZEMA3) ZP3 (zona pellucida glycoprotein 3)
  (OZEMA4) PATL2 (PAT1 homolog 2)
  (OZEMA5) WEE2 (WEE2 oocyte meiosis inhibiting kinase)
  (OZEMA6) ZP2 (zona pellucida glycoprotein 2)
  (OZEMA7) PANX1 (pannexin 1)
  (OZEMA8) BTG4 (BTG anti-proliferation factor 4)
  (OZEMA9) TRIP13 (thyroid hormone receptor interactor 13)
  (OZEMA10) REC114 (REC114 meiotic recombination protein)
  (OZEMA11) ASTL (astacin like metalloendopeptidase)
  (OZEMA12) FBXO43 (F-box protein 43)
  (OZEMA13) ZFP36L2 (ZFP36 ring finger protein like 2)
  (OZEMA14) CDC20 (cell division cycle 20)
  (OZEMA15) TLE6 (TLE family member 6, subcortical maternal complex member)
  (OZEMA16) PADI6 (peptidyl arginine deiminase 6)
  (OZEMA17) KPNA7 (karyopherin subunit alpha 7)
  (OZEMA18) NLRP2 (NLR family pyrin domain containing 2)
  (OZEMA19) NLRP5 (NLR family pyrin domain containing 5)
  (OZEMA20) MOS (MOS proto-oncogene, serine/threonine kinase)
  (OZEMA21) CHEK1 (checkpoint kinase 1)
  (OZEMA22) PABPC1L (poly(A) binding protein cytoplasmic 1 like)
  (OZEMA23) TUBA4A (tubulin alpha 4a)
  (OZEMA24) TUBA1C (tubulin alpha 1c)
  (OZEMA25) NLRP7 (NLR family pyrin domain containing 7)
  (OZEMA26) MEI1 (meiotic double-stranded break formation protein 1)

[Networks]
  Regulation of kinetochore-microtubule interactions (nt06515)
  Efferocytosis (nt06535)
  Cytoskeleton in neurons (nt06541)

[Subgroups]
  Oocyte maturation defect (OOMD)
  Preimplantation embryonic lethality

[Classification]
  Human diseases in ICD-11 classification > 16 Diseases of the genitourinary system > Diseases of the female genital system > GA31  Female infertility
  Pathway-based classification of diseases > Cellular processes > nt06515  Regulation of kinetochore-microtubule interactions
  Pathway-based classification of diseases > Cellular processes > nt06535  Efferocytosis
  Pathway-based classification of diseases > Cellular processes > nt06541  Cytoskeleton in neurons

[Cross-references]
  ICD-11: GA31.0Y
  MeSH: D007247
  OMIM: 615774 616780 617712 617743 617996 618353 618550 619009 619011 619176 619643 619697 620154 620276 616814 617234 620319 620332 620333 620383 620610 621093 621231 621232 621471 621620

[References]
  Sang Q et al. Genetic factors as potential molecular markers of human oocyte and embryo quality. J Assist Reprod Genet 38:993-1002 (2021) doi:10.1007/s10815-021-02196-z
  Huang HL et al. Mutant ZP1 in familial infertility. N Engl J Med 370:1220-6 (2014) PMID:24670168 [OZEMA1]
  Feng R et al. Mutations in TUBB8 and Human Oocyte Meiotic Arrest. N Engl J Med 374:223-32 (2016) PMID:26789871 [OZEMA2]
  Chen T et al. A Recurrent Missense Mutation in ZP3 Causes Empty Follicle Syndrome and Female Infertility. Am J Hum Genet 101:459-465 (2017) PMID:28886344 [OZEMA3]
  Chen B et al. Biallelic Mutations in PATL2 Cause Female Infertility Characterized by Oocyte Maturation Arrest. Am J Hum Genet 101:609-615 (2017) PMID:28965849 [OZEMA4]
  Sang Q et al. Homozygous Mutations in WEE2 Cause Fertilization Failure and Female Infertility. Am J Hum Genet 102:649-657 (2018) PMID:29606300 [OZEMA5]
  Dai C et al. ZP2 pathogenic variants cause in vitro fertilization failure and female infertility. Genet Med 21:431-440 (2019) PMID:29895852 [OZEMA6]
  Sang Q et al. A pannexin 1 channelopathy causes human oocyte death. Sci Transl Med 11:eaav8731 (2019) PMID:30918116 [OZEMA7]
  Zheng W et al. Homozygous Mutations in BTG4 Cause Zygotic Cleavage Failure and Female Infertility. Am J Hum Genet 107:24-33 (2020) PMID:32502391 [OZEMA8]
  Zhang Z et al. Bi-allelic Missense Pathogenic Variants in TRIP13 Cause Female Infertility Characterized by Oocyte Maturation Arrest. Am J Hum Genet 107:15-23 (2020) PMID:32473092 [OZEMA9]
  Wang W et al. Homozygous mutations in REC114 cause female infertility characterised by multiple pronuclei formation and early embryonic arrest. J Med Genet 57:187-194 (2020) PMID:31704776 [OZEMA10]
  Maddirevula S et al. ASTL is mutated in female infertility. Hum Genet 141:49-54 (2022) PMID:34704130 [OZEMA11]
  Wang W et al. FBXO43 variants in patients with female infertility characterized by early embryonic arrest. Hum Reprod 36:2392-2402 (2021) PMID:34052850 [OZEMA12]
  Zheng W et al. Biallelic variants in ZFP36L2 cause female infertility characterised by recurrent preimplantation embryo arrest. J Med Genet 59:850-857 (2022) PMID:34611029 [OZEMA13]
  Xu Y et al. The homozygous p.Tyr228Cys variant in CDC20 causes oocyte maturation arrest: an additional evidence supporting the causality between CDC20 mutation and female  infertility. J Assist Reprod Genet 38:2219-2222 (2021) PMID:34218387 [OZEMA14]
  Alazami AM et al. TLE6 mutation causes the earliest known human embryonic lethality. Genome Biol 16:240 (2015) PMID:26537248 [OZEMA15]
  Xu Y et al. Mutations in PADI6 Cause Female Infertility Characterized by Early Embryonic Arrest. Am J Hum Genet 99:744-752 (2016) PMID:27545678 [OZEMA16]
  Wang W et al. Karyopherin alpha deficiency contributes to human preimplantation embryo arrest. J Clin Invest 133:159951 (2023) PMID:36647821 [OZEMA17]
  Mu J et al. Mutations in NLRP2 and NLRP5 cause female infertility characterised by early embryonic arrest. J Med Genet 56:471-480 (2019) PMID:30877238 [OZEMA18_19]
  Huang L et al. Novel mutations in NLRP5 and PATL2 cause female infertility characterized by primarily oocyte maturation abnormality and consequent early embryonic arrest. J Assist Reprod Genet 39:711-718 (2022) PMID:35091966 [OZEMA19]
  Jiao G et al. MOS mutation causes female infertility with large polar body oocytes. Gynecol Endocrinol 38:1158-1163 (2022) PMID:36403623 [OZEMA20]
  Zhang H et al. Dominant mutations in CHK1 cause pronuclear fusion failure and zygote arrest that can be rescued by CHK1 inhibitor. Cell Res 31:814-817 (2021) PMID:33953335 [OZEMA21]
  Wang W et al. Bi-allelic pathogenic variants in PABPC1L cause oocyte maturation arrest and female infertility. EMBO Mol Med 15:e17177 (2023) PMID:37052235 [OZEMA22]
  Li Q et al. Large-scale analysis of de novo mutations identifies risk genes for female infertility characterized by oocyte and early embryo defects. Genome Biol 24:68 (2023) PMID:37024973 [OZEMA23]
  Hu H et al. Biallelic variants in alpha-tubulin isotypes cause female infertility characterised as recurrent preimplantation embryo arrest. J Med Genet 61:1045-1052 (2024) PMID:39209701 [OZEMA24]
  Han J et al. NLRP7 participates in the human subcortical maternal complex and its variants cause female infertility characterized by early embryo arrest. J Mol Med (Berl) 101:717-729 (2023) PMID:37148315 [OZEMA25]
  Dong J et al. Novel biallelic mutations in MEI1: expanding the phenotypic spectrum to human embryonic arrest and recurrent implantation failure. Hum Reprod 36:2371-2381 (2021) PMID:34037756 [OZEMA26]
